Taurocholic Acid
Rattus norvegicus, Comparative Toxicogenomics Database, MeSH D013656

Taurocholic Acid results in increased expression of protein:
- ABCB1, Abcb11, Abcb4 (PMID 11113123)
- Flt1, Vegfa (PMID 32351125)
- Nos2, Tnf (PMID 16389574)
- Bnip3l (PMID 14530762)
- Icam1 (PMID 19237016)
- Il1b (PMID 25604657)
- Il6 (PMID 20382593)
- Mpo (PMID 16440434)

Taurocholic Acid results in increased expression of mRNA:
- Icam1, Tnf (PMID 19237016)
- Il1b, Sod2 (PMID 25604657)
- Bnip3l (PMID 14530762)
- Il6 (PMID 20035747)

Taurocholic Acid results in decreased expression of mRNA:
- Nfkbia, Nfkbib, Sod1 (PMID 25604657)
- Cyp27a1, Cyp7a1 (PMID 7832767)
- Cyp7b1 (PMID 12029625)

Taurocholic Acid results in decreased activity of protein:
- Cyp2a1, Cyp2c11, Cyp3a2 (PMID 8889968)
- Cyp7b1 (PMID 12029625)
- Slc19a1 (PMID 14612385)

Taurocholic Acid results in decreased expression of protein:
- Nfkbia, Nfkbib, Sod1, Sod2 (PMID 25604657)

Taurocholic Acid results in increased activity of protein:
- Abcc2 (PMID 15904671)
- Mpo (PMID 20035747)
- Pnlip (PMID 11668201)

Taurocholic Acid results in increased activity of protein modified form:
- Abcc2 (PMID 15904671)

Taurocholic Acid affects the localization of protein:
- Rela (PMID 25604657)

Taurocholic Acid results in increased phosphorylation of protein:
- Stat1 (PMID 19563079)

Interactions in context:
- 2,3,5,4'-tetrahydroxystilbene-2-O-beta-D-glucopyranoside affects the reaction [[Emodin affects the activity of ABCB11 protein] which affects the export of Taurocholic Acid] (PMID 35753641)
- ABCB11 protein affects the secretion of Taurocholic Acid (PMID 12865277)
- ABCB11 protein affects the transport of Taurocholic Acid (PMID 12518026, 12642476, 15465654)
- ABCB11 protein mutant form results in decreased transport of Taurocholic Acid (PMID 36142670)
- ABCB11 protein results in increased export of Taurocholic Acid (PMID 11179459, 11557132, 20147439)
- [Emodin affects the activity of ABCB11 protein] which affects the export of Taurocholic Acid (PMID 35753641)
- GLPG1837 inhibits the reaction [ABCB11 protein mutant form results in decreased transport of Taurocholic Acid] (PMID 36142670)
- ivacaftor inhibits the reaction [ABCB11 protein mutant form results in decreased transport of Taurocholic Acid] (PMID 36142670)
- Taurocholic Acid results in increased expression of and results in increased activity of ABCB11 protein (PMID 12644037)
- Troglitazone inhibits the reaction [ABCB11 protein results in increased export of Taurocholic Acid] (PMID 11179459, 11557132)
- troglitazone sulfate inhibits the reaction [ABCB11 protein results in increased export of Taurocholic Acid] (PMID 11179459, 11557132)
- Taurocholic Acid results in increased expression of and results in increased activity of ABCC2 protein (PMID 12644037)
- ABCC3 protein affects the transport of Taurocholic Acid (PMID 11557524)
- Taurocholic Acid inhibits the reaction [Carbon Tetrachloride results in decreased phosphorylation of AKT1 protein] (PMID 12388182)
- Wortmannin inhibits the reaction [Taurocholic Acid inhibits the reaction [Carbon Tetrachloride results in decreased phosphorylation of AKT1 protein]] (PMID 12388182)
- Taurocholic Acid promotes the reaction [1-Naphthylisothiocyanate results in increased activity of ALPL protein] (PMID 39030796)
- [Taurocholic Acid co-treated with Triolein co-treated with Lecithins] results in increased expression of APOA4 protein (PMID 6631239)
- [Taurocholic Acid co-treated with Triolein co-treated with Lecithins] results in decreased expression of APOE protein (PMID 6631239)
- Taurocholic Acid inhibits the reaction [Carbon Tetrachloride results in increased activity of CASP3 protein] (PMID 12388182)
- Taurocholic Acid inhibits the reaction [Carbon Tetrachloride results in increased activity of CASP8 protein] (PMID 12388182)
- Taurocholic Acid inhibits the reaction [Carbon Tetrachloride results in increased activity of CASP9 protein] (PMID 12388182)
- [CYP3A23-3A1 gene mutant form co-treated with CYP3A2 gene mutant form] results in increased abundance of Taurocholic Acid (PMID 34461081)
- Heparin, Low-Molecular-Weight inhibits the reaction [Taurocholic Acid results in increased expression of FLT1 protein] (PMID 32351125)
- Taurocholic Acid promotes the reaction [1-Naphthylisothiocyanate results in increased activity of GPT protein] (PMID 39030796)
- HGF protein results in increased uptake of Taurocholic Acid (PMID 18031729)
- Rosiglitazone inhibits the reaction [Taurocholic Acid results in increased expression of ICAM1 mRNA] (PMID 19237016)
- Rosiglitazone inhibits the reaction [Taurocholic Acid results in increased expression of ICAM1 protein] (PMID 19237016)
- astragaloside A inhibits the reaction [Taurocholic Acid results in increased expression of IL1B mRNA] (PMID 25604657)
- astragaloside A inhibits the reaction [Taurocholic Acid results in increased expression of IL1B protein] (PMID 25604657)
- Taurocholic Acid promotes the reaction [1-Naphthylisothiocyanate results in increased expression of IL1B mRNA] (PMID 39030796)
- astragaloside A inhibits the reaction [Taurocholic Acid results in increased expression of IL6 mRNA] (PMID 25604657)
- astragaloside A inhibits the reaction [Taurocholic Acid results in increased expression of IL6 protein] (PMID 25604657)
- Clodronic Acid inhibits the reaction [Taurocholic Acid results in increased expression of IL6 protein] (PMID 20382593)
- Edaravone promotes the reaction [Taurocholic Acid results in increased expression of IL6 mRNA] (PMID 20035747)
- Heparin, Low-Molecular-Weight inhibits the reaction [Taurocholic Acid results in increased expression of IL6 protein] (PMID 32351125)
- [Taurocholic Acid co-treated with 1-Naphthylisothiocyanate] results in increased expression of IL6 protein (PMID 39030796)
- astragaloside A inhibits the reaction [Taurocholic Acid results in increased activity of MPO protein] (PMID 25604657)
- Edaravone inhibits the reaction [Taurocholic Acid results in increased activity of MPO protein] (PMID 20035747)
- Heparin, Low-Molecular-Weight inhibits the reaction [Taurocholic Acid results in increased activity of MPO protein] (PMID 32351125)
- astragaloside A inhibits the reaction [Taurocholic Acid results in decreased expression of NFKBIA mRNA] (PMID 25604657)
- astragaloside A inhibits the reaction [Taurocholic Acid results in decreased expression of NFKBIA protein] (PMID 25604657)
- astragaloside A inhibits the reaction [Taurocholic Acid results in decreased expression of NFKBIB mRNA] (PMID 25604657)
- astragaloside A inhibits the reaction [Taurocholic Acid results in decreased expression of NFKBIB protein] (PMID 25604657)
- Resveratrol inhibits the reaction [[Taurocholic Acid results in increased expression of NOS2 protein] which results in increased abundance of Nitric Oxide] (PMID 16389574)
- [Taurocholic Acid results in increased expression of NOS2 protein] which results in increased abundance of Nitric Oxide (PMID 16389574)
- Orlistat inhibits the reaction [Taurocholic Acid results in increased activity of PNLIP protein] (PMID 11668201)
- astragaloside A inhibits the reaction [Taurocholic Acid affects the localization of RELA protein] (PMID 25604657)
- Bile Acids and Salts inhibits the reaction [SLC10A1 protein results in increased uptake of Taurocholic Acid] (PMID 19464309)
- [Cyclosporine results in decreased activity of SLC10A1 protein] which results in decreased uptake of Taurocholic Acid (PMID 33307820)
- SLC10A1 protein results in increased uptake of Taurocholic Acid (PMID 19464309)
- Bile Acids and Salts inhibits the reaction [SLC10A2 protein results in increased uptake of Taurocholic Acid] (PMID 19464309)
- SLC10A2 protein results in increased uptake of Taurocholic Acid (PMID 19464309)
- Taurocholic Acid inhibits the reaction [SLC19A1 protein affects the transport of Methotrexate] (PMID 14612385)
- Bile Acids and Salts inhibits the reaction [SLCO1A1 protein results in increased uptake of Taurocholic Acid] (PMID 19464309)
- SLCO1A1 protein results in increased uptake of Taurocholic Acid (PMID 19464309)
- Taurocholic Acid inhibits the reaction [SLCO1A1 protein results in increased uptake of perfluorooctanoic acid] (PMID 19616083)
- Bile Acids and Salts inhibits the reaction [SLCO1A2 protein results in increased uptake of Taurocholic Acid] (PMID 19464309)
- SLCO1A2 protein results in increased uptake of Taurocholic Acid (PMID 19464309)
- Bile Acids and Salts inhibits the reaction [SLCO1B3 protein results in increased uptake of Taurocholic Acid] (PMID 19464309)
- SLCO1B3 protein results in increased uptake of Taurocholic Acid (PMID 19464309)
- astragaloside A inhibits the reaction [Taurocholic Acid results in decreased expression of SOD1 mRNA] (PMID 25604657)
- astragaloside A inhibits the reaction [Taurocholic Acid results in decreased expression of SOD1 protein] (PMID 25604657)
- astragaloside A promotes the reaction [Taurocholic Acid results in decreased expression of SOD2 protein] (PMID 25604657)
- astragaloside A promotes the reaction [Taurocholic Acid results in increased expression of SOD2 mRNA] (PMID 25604657)
- Rosiglitazone inhibits the reaction [Taurocholic Acid results in increased phosphorylation of STAT1 protein] (PMID 19563079)
- astragaloside A inhibits the reaction [Taurocholic Acid results in increased expression of TNF mRNA] (PMID 25604657)
- astragaloside A inhibits the reaction [Taurocholic Acid results in increased expression of TNF protein] (PMID 25604657)
- Clodronic Acid inhibits the reaction [Taurocholic Acid results in increased expression of TNF protein] (PMID 20382593)
- Edaravone promotes the reaction [Taurocholic Acid results in increased expression of TNF mRNA] (PMID 20035747)
- Heparin, Low-Molecular-Weight inhibits the reaction [Taurocholic Acid results in increased expression of TNF protein] (PMID 32351125)
- Melatonin inhibits the reaction [Taurocholic Acid results in increased expression of TNF protein] (PMID 19080501)
- Resveratrol inhibits the reaction [Taurocholic Acid results in increased expression of TNF protein] (PMID 16389574)
- Rosiglitazone inhibits the reaction [Taurocholic Acid results in increased expression of TNF mRNA] (PMID 19237016, 19563079)
- Taurocholic Acid promotes the reaction [1-Naphthylisothiocyanate results in increased expression of TNF mRNA] (PMID 39030796)
- Taurocholic Acid promotes the reaction [1-Naphthylisothiocyanate results in increased expression of TNF protein] (PMID 39030796)
- Heparin, Low-Molecular-Weight inhibits the reaction [Taurocholic Acid results in increased expression of VEGFA protein] (PMID 32351125)

Effects on cell and tissue processes:
- astragaloside A inhibits the reaction [Taurocholic Acid results in increased amylase activity], in Serum (PMID 25604657)
- Heparin, Low-Molecular-Weight inhibits the reaction [Taurocholic Acid results in increased amylase activity], in Serum (PMID 32351125)
- Taurocholic Acid results in increased amylase activity, in Serum (PMID 25604657, 32351125)
- Melatonin inhibits the reaction [Taurocholic Acid results in increased apoptotic process], in Liver (PMID 19080501)
- Taurocholic Acid results in increased apoptotic process, in Liver (PMID 19080501)
- astragaloside A inhibits the reaction [Taurocholic Acid results in decreased ATP biosynthetic process], in Pancreas, Acinar Cells, Cells, Cultured (PMID 25604657)
- Taurocholic Acid results in decreased ATP biosynthetic process, in Pancreas, Acinar Cells, Cells, Cultured (PMID 25604657)
- [chrysophanic acid results in decreased bile acid and bile salt transport] which results in decreased export of and results in increased abundance of Taurocholic Acid, in Hepatocytes, Cells, Cultured (PMID 28161596)
- [chrysophanic acid results in decreased bile acid and bile salt transport] which results in decreased export of and results in increased abundance of Taurocholic Acid, in Bile (PMID 28161596)
- [Emodin results in decreased bile acid and bile salt transport] which results in decreased export of and results in decreased uptake of and results in decreased abundance of Taurocholic Acid, in Hepatocytes, Cells, Cultured (PMID 28161596)
- [Emodin results in decreased bile acid and bile salt transport] which results in decreased export of and results in decreased uptake of and results in decreased abundance of Taurocholic Acid, in Bile (PMID 28161596)
- [physcione results in decreased bile acid and bile salt transport] which results in decreased export of and results in increased abundance of Taurocholic Acid, in Hepatocytes, Cells, Cultured (PMID 28161596)
- [physcione results in decreased bile acid and bile salt transport] which results in decreased export of and results in increased abundance of Taurocholic Acid, in Bile (PMID 28161596)
- [Probenecid results in decreased bile acid and bile salt transport] which results in decreased uptake of Taurocholic Acid, in Hepatocytes, Cells, Cultured (PMID 17174077)
- [Cholic Acid affects bile acid metabolic process] which results in increased abundance of Taurocholic Acid, in Jejunum, Gastrointestinal Contents (PMID 35584729)
- [Cholic Acid affects bile acid metabolic process] which results in increased abundance of Taurocholic Acid, in Ileum, Gastrointestinal Contents (PMID 35584729)
- [Cholic Acid affects bile acid metabolic process] which results in increased abundance of Taurocholic Acid, in Ileum, Intestinal Mucosa (PMID 35584729)
- [Isoniazid results in increased bile acid metabolic process] which results in increased abundance of Taurocholic Acid, in Liver (PMID 32673658)
- [Isoniazid results in increased bile acid metabolic process] which results in increased abundance of Taurocholic Acid, in Serum (PMID 32673658)
- [[Rifampin affects bile acid metabolic process] which affects the abundance of Bile Acids and Salts] which results in decreased abundance of Taurocholic Acid, in Bile Ducts (PMID 35544702)
- [[Rifampin affects bile acid metabolic process] which affects the abundance of Bile Acids and Salts] which results in decreased abundance of Taurocholic Acid, in Bile Canaliculi (PMID 35544702)
- [Saccharin affects bile acid metabolic process] which results in increased abundance of Taurocholic Acid, in Plasma (PMID 35588986)
- tanshinone inhibits the reaction [[[Rifampin affects bile acid metabolic process] which affects the abundance of Bile Acids and Salts] which results in decreased abundance of Taurocholic Acid], in Bile Ducts (PMID 35544702)
- tanshinone inhibits the reaction [[[Rifampin affects bile acid metabolic process] which affects the abundance of Bile Acids and Salts] which results in decreased abundance of Taurocholic Acid], in Bile Canaliculi (PMID 35544702)
- [Tetrachlorodibenzodioxin results in increased bile acid metabolic process] which results in decreased abundance of Taurocholic Acid, in Liver (PMID 28487374)
- [Tetrachlorodibenzodioxin results in increased bile acid metabolic process] which results in increased abundance of Taurocholic Acid, in Serum (PMID 28487374)
- [Tobramycin affects bile acid metabolic process] which results in decreased metabolism of Taurocholic Acid, in Feces (PMID 36074177)
- [Troglitazone results in decreased bile acid secretion] which results in increased abundance of Taurocholic Acid, in Serum (PMID 29146462)
- astragaloside A inhibits the reaction [Taurocholic Acid results in increased cell migration], in Pancreas (PMID 25604657)
- Taurocholic Acid results in increased cell migration, in Pancreas (PMID 25604657)
- astragaloside A inhibits the reaction [Taurocholic Acid results in decreased cell population proliferation], in Pancreas, Acinar Cells, Cells, Cultured (PMID 25604657)
- Taurocholic Acid results in decreased cell population proliferation, in Pancreas, Acinar Cells, Cells, Cultured (PMID 25604657)
- [Cyclosporine affects import into cell] which results in decreased uptake of Taurocholic Acid, in Hepatocytes, Cells, Cultured (PMID 33307820)
- [Rifampin affects import into cell] which results in decreased uptake of Taurocholic Acid, in Hepatocytes, Cells, Cultured (PMID 33307820)
- tanshinone inhibits the reaction [[Rifampin affects import into cell] which results in decreased uptake of Taurocholic Acid], in Hepatocytes, Cells, Cultured (PMID 33307820)
- astragaloside A inhibits the reaction [Taurocholic Acid results in increased lipase activity], in Serum (PMID 25604657)
- Taurocholic Acid results in increased lipase activity, in Serum (PMID 25604657)
- Heparin, Low-Molecular-Weight inhibits the reaction [[Taurocholic Acid results in increased lipid oxidation] which results in increased abundance of Malondialdehyde], in Pancreas (PMID 32351125)
- Taurocholic Acid results in increased lipid oxidation, in Pancreas (PMID 32351125)
- [Taurocholic Acid results in increased lipid oxidation] which results in increased abundance of Malondialdehyde, in Pancreas (PMID 32351125)
- Heparin, Low-Molecular-Weight inhibits the reaction [Taurocholic Acid results in increased necrotic cell death], in Pancreas (PMID 32351125)
- Taurocholic Acid results in increased necrotic cell death, in Pancreas (PMID 32351125)
- Taurocholic Acid results in increased negative regulation of gastric mucosal blood circulation, in Stomach (PMID 11567657)
- Taurocholic Acid promotes the reaction [1-Naphthylisothiocyanate results in increased positive regulation of inflammatory response], in Liver (PMID 39030796)
- Taurocholic Acid affects positive regulation of necrotic cell death, in Pancreas (PMID 23546938)
- Taurocholic Acid promotes the reaction [1-Naphthylisothiocyanate affects regulation of bile acid metabolic process], in Liver, Blood, Plasma (PMID 39030796)
- [Thioacetamide affects regulation of bile acid metabolic process] which results in increased abundance of Taurocholic Acid, in Liver (PMID 26222700)
- [Thioacetamide affects regulation of bile acid metabolic process] which results in increased abundance of Taurocholic Acid, in Serum (PMID 26222700)
- Taurocholic Acid results in increased regulation of cell size, in Liver (PMID 8632211)
- [Soot affects regulation of metabolic process] which results in increased abundance of Taurocholic Acid, in Serum (PMID 31437482)
- [Ethanol affects steroid metabolic process] which results in increased abundance of Taurocholic Acid, in Serum (PMID 38341112)
- wuji wan formula inhibits the reaction [[Ethanol affects steroid metabolic process] which results in increased abundance of Taurocholic Acid], in Serum (PMID 38341112)
- [2-amino-1-methyl-6-phenylimidazo(4,5-b)pyridine affects taurine metabolic process] which results in decreased abundance of Taurocholic Acid, in Feces (PMID 33945839)
- [colistinmethanesulfonic acid affects taurine metabolic process] which results in decreased abundance of Taurocholic Acid, in Kidney (PMID 35189178)
- [Taurocholic Acid results in increased transepithelial transport] which results in increased transport of Ions, in Ileum, Intestinal Mucosa (PMID 35584729)
- [Taurocholic Acid results in increased transepithelial transport] which results in increased transport of lucifer yellow, in Ileum, Intestinal Mucosa (PMID 35584729)
- [Taurocholic Acid co-treated with Triolein co-treated with Lecithins] results in increased very-low-density lipoprotein particle assembly, in Lymph (PMID 6631239)
